Curated chemical-gene interactions, Comparative Toxicogenomics Database
Organism: Mus musculus

The compound results in increased activity of protein:
- Casp3 (PMID 24211273)

Effects on cell and tissue processes:
- the compound affects activation of cysteine-type endopeptidase activity involved in apoptotic process, in Prosencephalon, Neurons, Cells, Cultured (PMID 24211273)
- Acetylcysteine inhibits the reaction [the compound affects positive regulation of apoptotic process], in Embryo, Mammalian, Tumor Cells, Cultured (PMID 23552853)
- alpha-Tocopherol inhibits the reaction [the compound affects positive regulation of apoptotic process], in Embryo, Mammalian, Tumor Cells, Cultured (PMID 23552853)
- Acetylcysteine inhibits the reaction [the compound affects positive regulation of necrotic cell death], in Embryo, Mammalian, Tumor Cells, Cultured (PMID 23552853)
- alpha-Tocopherol inhibits the reaction [the compound affects positive regulation of necrotic cell death], in Embryo, Mammalian, Tumor Cells, Cultured (PMID 23552853)
- [the compound results in increased activity of CASP3 protein] which affects positive regulation of neuron apoptotic process, in Prosencephalon, Neurons, Cells, Cultured (PMID 24211273)
- the compound affects sphingolipid mediated signaling pathway, in Embryo, Mammalian, Tumor Cells, Cultured (PMID 23552853)

Compound: Cannabinoids (MeSH D002186)
